Atg27p is a component of CCVs
Organism: Saccharomyces cerevisiae S288C
Type: Gene Ontology causal activity model
Gene products: ATG27

Other statements:
- ATG27 (located in clathrin-coated vesicle) [direct assay: PMID 33817564]